# photosystem II PsbH protein
KEGG ortholog K02709
Symbol: psbH

[Pathways]
- Photosynthesis (map00195)
- Metabolic pathways (map01100)

[Functional classification]
- KEGG Orthology (KO) > Brite Hierarchies > Protein families: metabolism > Photosynthesis proteins
- Photosynthesis proteins > Photosystem and electron transport system > Photosystem II (P680 chlorophyll a) [OT] > Other common subunits

[Genes in model organisms]
- Arabidopsis thaliana (thale cress): psbH
- Oryza sativa japonica (Japanese rice): psbH
- Synechocystis sp. PCC 6803: psbH
